# CitT regulon

Organism: Bacillus subtilis 168
Source: DBTBS 4.1
Positions: relative to the transcription start

involved in the response to the environmental Mg-citrate complex (positive regulation of citM)

Activated targets (1):
Operon citM-yflN
  - citM, transporter of divalent metal ions/citrate complexes: SigA promoter, site ATCAAAAAGAACAAAACGGTTTTAAAAAATTAAAAATACAAAAAAACCAAA at -36:-85, Yamamoto H, et al. (2000): NB FT; SigA promoter, site AACAGCAGGGAAACGAAACGGTTTTTAGAA at -196:-168, Yamamoto H, et al. (2000): NB FT

Regulator gene: two-component response regulator
Factor type: two-component response regulator
Consensus sequence: WWCAAA where W = A|T
